A biochemical reaction

## Equation
3-Oxoadipate + NAD+ <=> 2-Maleylacetate + NADH + H+

## Compounds
  NAD+ (C00003, C21H28N7O14P2)
  NADH (C00004, C21H29N7O14P2)
  H+ (C00080, H)
  3-Oxoadipate (C00846, C6H8O5)
  2-Maleylacetate (C02222, C6H6O5)

## Substrate-product pairs
  NAD+ / NADH (RC00001)
  3-Oxoadipate / 2-Maleylacetate (RC00107)

## Pathways
  Benzoate degradation (map00362)
  Metabolic pathways (map01100)
  Microbial metabolism in diverse environments (map01120)

Name of this reaction: 3-oxoadipate:NAD+ oxidoreductase
KEGG reaction R02988

## Enzymes
  maleylacetate reductase (EC 1.3.1.32)

## Orthologs
  maleylacetate reductase (K00217)

## Comment
  NADP+ (see R02989)

## Cross-references
  RHEA: 16984
